superpathway of Clostridium acetobutylicum acidogenic and solventogenic fermentation

Organisms with evidence: Clostridium acetobutylicum, Clostridium acetobutylicum ATCC 824, Clostridium beijerinckii, Clostridium saccharobutylicum
Source: MetaCyc
The source copy stores no step order; order and directions below are inferred from shared metabolites.

Identifier: PWY-6604
Pathway class: Fermentation of Pyruvate
Sub-pathways: acetoacetate degradation (to acetyl CoA); pyruvate fermentation to butanoate; ethanol degradation I; acetate and ATP formation from acetyl-CoA I; pyruvate fermentation to butanol I; pyruvate fermentation to ethanol III; pyruvate fermentation to acetone
Expected taxonomic range: Bacillota
Key reactions: acetoacetate decarboxylase; acetoacetate decarboxylase
References: PMID 10191392

Summary:
Please note: The enzymes depicted in this superpathway are not induced simultaneously, and the organisms can not produce all of the products shown here at the same time. This superpathway is for illustrative purposes only, as it shows the branching points between the different products. For more information about the pathways leading to fermentation of individual compounds, please look at the respective sub-pathways - pyruvate fermentation to ethanol III, pyruvate fermentation to acetate I, pyruvate fermentation to butanoate, pyruvate fermentation to butanol I and pyruvate fermentation to acetone.

Clostridium acetobutylicum is a Gram-positive anaerobe of commercial importance, capable of fermenting a variety of sugars to solvents and acids. During acidogenesis acetate and butanoate are produced, while solventogenesis yields ethanol, acetone, and n-butanol. The production of acetone and butanol by Clostridium acetobutylicum was a thriving industrial process, but lost its importance since the fermentation could no longer compete economically with the chemical synthesis of solvents from petroleum.

In continuous culture, Clostridium acetobutylicum can be maintained in three different stable metabolic states [Girbal95]: acidogenic - production of acetate and butanoate when grown at neutral pH on glucose (see superpathway of Clostridium acetobutylicum acidogenic fermentation), solventogenic - production of acetone, n-butanol and ethanol when grown at low pH on glucose ( superpathway of Clostridium acetobutylicum solventogenic fermentation), and alcohologenic - formation of n-butanol and ethanol but not acetone when grown at neutral pH under conditions of high NAD(P)H availability. Despite numerous physiological studies, it is still unclear how the metabolic switch from acid to solvent production is regulated at the molecular level [PMID 10191392]. Once this metabolic transition has been initiated, most of the excreted acids are taken up and converted into solvents

The pathway from acetyl-CoA to butanoyl-CoA is a major carbon metabolism channel and in Clostridium acetobutylicum contains the branch points to solventogenesis and acidogenesis.

The three key intermediates are acetyl-CoA, acetoacetyl-CoA, and butanoyl-CoA. Acetyl-CoA is a branching point for the production of acetate and ethanol. Acetoacetyl-CoA is the branching point for acetone production, and butanoyl-CoA is the branching point for butanoate and n-butanol production.

Reaction steps:
1. (S)-3-hydroxybutanoyl-CoA + NAD+ <=> acetoacetyl-CoA + NADH + H+ (EC 1.1.1.35; RXN-11662)
   enzyme: (S)-3-hydroxybutanoyl-CoA dehydrogeanse [Methylibium petroleiphilum PM1], encoded by mdpX (A2SP28)
   enzyme: (S)-3-hydroxybutyryl-CoA dehydrogenase [Metallosphaera sedula], encoded by Msed_0399 (A4YDS4)
   enzyme: hydroxybutyryl-coA dehydrogenase [Clostridium acetobutylicum], encoded by hbd (CA_C2708)
   enzyme: (S)-3-hydroxybutyryl-CoA dehydrogenase [Clostridium beijerinckii], encoded by hbd (Q8RMI3)
2. acetoacetyl-CoA + coenzyme A <=> 2 acetyl-CoA (EC 2.3.1.16, 2.3.1.9; ACETYL-COA-ACETYLTRANSFER-RXN)
   enzyme: acetyl-CoA C-acetyltransferase [Pseudomonas simiae], encoded by PS417_10515 (A0A1N7U0F8)
   enzyme: acetyl-CoA acetyltransferase [Homo sapiens], encoded by ACAT1 (P24752); activated by Na+ (allosteric), K+ (allosteric)
   enzyme: acetyl-CoA C-acetyltransferase [Enterococcus faecalis], encoded by mvaE (Q9FD70); inhibited by coenzyme A (competitive)
   enzyme: acetyl-CoA acetyltransferase [Clostridium kluyveri], encoded by thlA1 (A5N3I5); cofactors: L-selenomethionine
   enzyme: acetyl-CoA C-acetyltransferase, gene not recorded (protein acetyl-CoA C-acetyltransferase monomer)
   enzyme: acetyl-CoA acetyltransferase [Cupriavidus necator], encoded by phbA (H16_A1438)
   enzyme: acetyl-CoA C-acetyltransferase [Cupriavidus necator], encoded by bktB (H16_A1445)
   enzyme: acetoacetyl-CoA β-ketothiolase [Metallosphaera sedula], encoded by Msed_0656 (A4YEH9)
   enzyme: acetoacetyl-CoA thiolase, gene not recorded
   enzyme: acetyl-CoA acetyltransferase [Escherichia coli], encoded by atoB (b2224); inhibited by acetoacetyl-CoA; located in cytosol
   enzyme: acetyl-CoA acetyltransferase [Cereibacter sphaeroides], encoded by phaA (Q3IZW1)
   enzyme: acetyl-CoA acetyltransferase [Homo sapiens], encoded by ACAT2 (Q9BWD1)
   enzyme: acetyl-CoA acetyltransferase [Clostridium acetobutylicum], encoded by thl (CA_C2873); inhibited by iodoacetamide, 5,5'-dithio-bis-2-nitrobenzoate, coenzyme A (competitive), ATP, butanoyl-CoA; located in cytosol
   enzyme: acetyl-CoA C-acetyltransferase [Methylibium petroleiphilum PM1], encoded by Mpe_A3367 (A2SL81)
   enzyme: acetyl-CoA acetyltransferase [Saccharomyces cerevisiae], encoded by ERG10 (YPL028W); located in cytoplasm
   enzyme: acetyl-CoA acetyltransferase [Arabidopsis thaliana], encoded by AACT2, AACT1
   enzyme: acetyl-CoA acetyltransferase [Methanothermococcus thermolithotrophicus], encoded by mvaE (A0A384E138)
3. ethanol + NAD+ <=> acetaldehyde + NADH + H+ (EC 1.1.1.1; ALCOHOL-DEHYDROG-RXN)
   enzyme: alcohol dehydrogenase, gene not recorded
   enzyme: alcohol dehydrogenase [Clostridium acetobutylicum], encoded by adhE (CA_P0162)
   enzyme: ethanol dehydrogenase [Corynebacterium glutamicum], encoded by fadH (Q8NTI8); activated by Zn2+; inhibited by EDTA
   enzyme: alcohol dehydrogenase [Saccharomyces cerevisiae], encoded by ADH5 (YBR145W)
   enzyme: alcohol dehydrogenase [Zea mays], encoded by ADH1 (P00333)
   enzyme: alcohol dehydrogenase [Chlamydomonas reinhardtii], encoded by ADH1 (A8JI07); located in chloroplast
   enzyme: ethanol dehydrogenase [Saccharomyces cerevisiae], encoded by ADH1 (YOL086C), ADH3 (YMR083W), ADH2 (YMR303C)
   enzyme: ethanol:NAD+ oxidoreductase [Homo sapiens], encoded by ADH1B (P00325); inhibited by N-isopropylformamide, a sulfoxide, 4-methylpyrazole
   enzyme: ethanol dehydrogenase, gene not recorded
   enzyme: ethanol dehydrogenase [Ralstonia eutropha], encoded by furX (Q46UZ9)
   enzyme: NAD-dependent alcohol dehydrogenase [Streptococcus mutans], encoded by adhE (P72480)
   enzyme: ethanol dehydrogenase [Escherichia coli], encoded by adhE (b1241); cofactors: Fe2+; activated by 3-pyridinecarboxaldehyde adenine dinucleotide, NAD+, a thiol; inhibited by AMP, ADP-D-ribose, AMP (competitive), guaiacol, benzaldehyde (competitive); located in cytosol
   enzyme: alcohol dehydrogenase [Solanum tuberosum], encoded by ADH1 (P14673)
   enzyme: ethanol dehydrogenase [Escherichia coli], encoded by adhP (b1478); inhibited by 4-methylpyrazole (noncompetitive), pyrazole (noncompetitive); located in cytosol
   enzyme: alcohol dehydrogenase, gene not recorded; inhibited by pyrazole
   enzyme: alcohol dehydrogenase [Pisum sativum], encoded by adh (P12886)
   enzyme: alcohol dehydrogenase [Nicotiana tabacum], encoded by ADH2 (Q6IVK8)
   enzyme: alcohol dehydrogenase [Salmonella enterica], encoded by eutG
4. acetaldehyde + coenzyme A + NAD+ <=> acetyl-CoA + NADH + H+ (EC 1.2.1.10; ACETALD-DEHYDROG-RXN)
   enzyme: acylating aldehyde dehydrogenase [Pseudomonas putida], encoded by todI (Q51949)
   enzyme: acetaldehyde dehydrogenase [Clostridium acetobutylicum], encoded by adhE (CA_P0162)
   enzyme: acetaldehyde dehydrogenase [Escherichia coli], encoded by adhE (b1241); cofactors: Fe2+; activated by a thiol, 3-pyridinecarboxaldehyde adenine dinucleotide, NAD+; inhibited by AMP (competitive), guaiacol, ADP-D-ribose, benzaldehyde (competitive), AMP; located in cytosol
   enzyme: acetaldehyde dehydrogenase (acetylating) [Salmonella enterica], encoded by eutE (STM2463)
   enzyme: acetaldehyde dehydrogenase (acetylating) [Escherichia coli], encoded by mhpF (b0351); inhibited by acetaldehyde (competitive); located in cytosol
   enzyme: acetaldehyde dehydrogenase [Chlamydomonas reinhardtii], encoded by ADH1 (A8JI07); located in chloroplast
   enzyme: acetaldehyde dehydrogenase [Escherichia coli], encoded by eutE (b2455); located in cytosol
   enzyme: acetaldehyde dehydrogenase, gene not recorded
   enzyme: aldehyde dehydrogenase, gene not recorded
   enzyme: acetaldehyde dehydrogenase (acylating) [Pseudomonas sp. CF600], encoded by dmpF (Q52060)
   enzyme: acetaldehyde dehydrogenase (acetylating) [Bilophila wadsworthia], encoded by adhE (HMPREF0179_00640)
   enzyme: acetaldehyde dehydrogenase [Pseudomonas putida], encoded by cmtH
5. phosphate + acetyl-CoA <=> acetyl phosphate + coenzyme A (EC 2.3.1.8; PHOSACETYLTRANS-RXN)
   enzyme: phosphotransacetylase [Lactobacillus sanfranciscensis], encoded by pta (Q9F1X6)
   enzyme: phosphotransacetylase [Clostridium acetobutylicum], encoded by pta (CA_C1742); activated by K+, ammonium; inhibited by Na+
   enzyme: phosphate acetyltransferase [Escherichia coli], encoded by pta (b2297); activated by phosphoenolpyruvate, pyruvate; inhibited by NADH (noncompetitive), pyruvate, NADPH (noncompetitive), phosphoenolpyruvate, ATP (noncompetitive), ADP (noncompetitive); located in cytosol
   enzyme: phosphotransacetylase, gene not recorded; cofactors: K+; inhibited by phosphate, Na+, sulfate, arsenate
   enzyme: phosphate acetyltransferase [Mycoplasma pneumoniae], encoded by pta (MPN_428); located in cytosol
   enzyme: phosphotransacetylase, gene not recorded
   enzyme: phosphate acetyltransferase [Paracoccus denitrificans], encoded by pta (P39197)
   enzyme: phosphate acetyltransferase, gene not recorded
   enzyme: phosphate acetyltransferase [Roseovarius nubinhibens], encoded by pta (A3SR26)
   enzyme: phosphate acetyltransferase [Escherichia coli], encoded by eutD (b2458); activated by pyruvate; located in cytosol
   enzyme: phosphate acetyltransferase [Chlamydomonas reinhardtii], encoded by PAT2 (A8IZZ9); located in chloroplast
   enzyme: phosphate acetyltransferase [Thermotoga maritima], encoded by pta (TM_1130); activated by Mg2+, ammonium chloride; inhibited by ammonium sulfate; located in cytosol
   enzyme: phosphate acetyltransferase [Salmonella enterica], encoded by pduL (STM2047)
   enzyme: phosphate acetyltransferase [Clostridium kluyveri], encoded by pta (A5N801)
   enzyme: phosphate acetyltransferase [Methanosarcina thermophila], encoded by pta; located in plasma membrane
   follows step 2, 7
6. ADP + acetyl phosphate <=> ATP + acetate (EC 2.7.2.15, 2.7.2.1; ACETATEKIN-RXN)
   enzyme: acetate kinase [Salmonella enterica], encoded by eutP (STM2469), eutQ (STM2468)
   enzyme: acetate kinase, gene not recorded
   enzyme: acetate kinase [[Clostridium] sticklandii], encoded by ackA (E3PRH0)
   enzyme: acetate kinase [Escherichia coli], encoded by purT (b1849); located in cytosol
   enzyme: acetate kinase [Thermotoga maritima], encoded by ackA (TM_0274); cofactors: Mn2+; located in cytosol
   enzyme: acetate kinase [Clostridium acetobutylicum], encoded by ackA (CA_C1743); cofactors: Mn2+; inhibited by p-hydroxymercuribenzoate, Hg2+
   enzyme: acetate kinase, gene not recorded (protein Ack); cofactors: Mg2+; inhibited by phenylglyoxal, diethylpyrocarbonate
   enzyme: acetate kinase, gene not recorded; activated by Mg2+ (allosteric)
   enzyme: acetate kinase [Escherichia coli], encoded by ackA (b2296); cofactors: Mg2+; inhibited by p-chloromercuribenzoate; located in cytosol
   enzyme: acetate kinase [Chlamydomonas reinhardtii], encoded by ACK1 (A8J000); located in chloroplast
   enzyme: acetate kinase [Clostridium kluyveri], encoded by ackA (CKL_1391)
   enzyme: acetate kinase [Mycoplasma pneumoniae], encoded by ackA (MPN_533); located in cytosol
   enzyme: acetate kinase [Methanosarcina thermophila], encoded by ack
7. acetate + acetoacetyl-CoA <=> acetyl-CoA + acetoacetate (EC 2.8.3.9; ACETOACETYL-COA-TRANSFER-RXN)
   enzyme: acetoacetyl-CoA transferase [Escherichia coli], encoded by atoA (b2222) + atoD (b2221); inhibited by coenzyme A (competitive), p-chloromercuribenzoate, acetyl-CoA (competitive); located in cytosol
   enzyme: acetate-acetoacetate CoA-transferase [Clostridium acetobutylicum], encoded by ctfA (CA_P0163) + ctfB (CA_P0164); inhibited by butan-1-ol, acetoacetate, acetone, acetyl-CoA, pyruvate, butanoyl-CoA, propan-1-ol, coenzyme A, butan-2-one
   follows step 1
8. acetyl-CoA + CO2 + 2 reduced ferredoxin [iron-sulfur] cluster + H+ <=> pyruvate + coenzyme A + 2 oxidized ferredoxin [iron-sulfur] cluster (EC 1.2.7.1; PYRUFLAVREDUCT-RXN)
   enzyme: pyruvate:ferredoxin oxidoreductase [Sulfolobus tokodaii], encoded by ST2300 (P72578); cofactors: a [4Fe-4S] iron-sulfur cluster, thiamine diphosphate, Mg2+
   enzyme: pyruvate synthase [Methanothermobacter thermautotrophicus], encoded by porA (MTH_1739) + porB (MTH_1738) + porC (MTH_1740) + porD (MTH_1740.1); cofactors: a [4Fe-4S] iron-sulfur cluster
   enzyme: pyruvate:ferredoxin oxidoreductase, gene not recorded; cofactors: thiamine diphosphate
   enzyme: pyruvate synthase, gene not recorded
   enzyme: pyruvate:ferredoxin oxidoreductase, gene not recorded (protein α subunit + β subunit); cofactors: a [4Fe-4S] iron-sulfur cluster, thiamine diphosphate; inhibited by coenzyme A (competitive)
   enzyme: pyruvate-ferredoxin oxidoreductase, gene not recorded
   enzyme: pyruvate:ferredoxin oxidoreductase [Thermotoga maritima], encoded by porA (TM_0017) + porB (TM_0018) + porC (TM_0015) + porD (TM_0016); cofactors: a [2Fe-2S] iron-sulfur cluster, a [4Fe-4S] iron-sulfur cluster, thiamine diphosphate; inhibited by nitrite
   enzyme: pyruvate:ferredoxin oxidoreductase [Trichomonas vaginalis], encoded by pfoA (Q27088); cofactors: a [4Fe-4S] iron-sulfur cluster, thiamine diphosphate; inhibited by acetyl-CoA (competitive)
   enzyme: pyruvate synthase [Clostridium acetobutylicum], encoded by pfoA (Q97GY6); cofactors: thiamine diphosphate; inhibited by coenzyme A
   enzyme: pyruvate-ferredoxin oxidoreductase, gene not recorded (protein pyruvate-ferredoxin oxidoreductase subunit); cofactors: thiamine, an iron-sulfur cluster
   enzyme: pyruvate:ferredoxin oxidoreductase [Hydrogenobacter thermophilus], encoded by porA (Q9LBF9) + porB (Q9LBF8) + porG (Q9LBF7) + porD (Q9LBG0)
   enzyme: pyruvate ferredoxin oxidoreductase, gene not recorded (protein pyruvate ferredoxin oxidoreductase α subunit + pyruvate ferredoxin oxidoreductase β subunit + pyruvate ferredoxin oxidoreductase δ subunit + pyruvate ferredoxin oxidoreductase γ subunit)
   enzyme: pyruvate:ferredoxin oxidoreductase, gene not recorded
   enzyme: pyruvate synthase [Pyrococcus furiosus], encoded by porG, porD, porB, porA
   enzyme: pyruvate synthase [Hydrogenobacter thermophilus], encoded by porE
   enzyme: pyruvate synthase [Methanococcus maripaludis], encoded by porD, porC, porB, porA
   enzyme: pyruvate synthase [Chlamydomonas reinhardtii], encoded by PFR1
   follows step 2, 4
9. (S)-3-hydroxybutanoyl-CoA <=> H2O + crotonyl-CoA (EC 4.2.1.150; RXN-11667)
   enzyme: (S)-3-hydroxybutanoyl-CoA hydro-lyase (crotonoyl-CoA-forming), gene not recorded (protein enoyl-CoA hydratase subunit)
   enzyme: crotonase [Clostridium kluyveri], encoded by crt1 (A5N5C7)
   enzyme: crotonyl-CoA hydratase [Metallosphaera sedula], encoded by Msed_0399 (A4YDS4)
   enzyme: (S)-3-hydroxybutanoyl-CoA hydratase, gene not recorded (protein enoyl-CoA hydratase)
   enzyme: 3-hydroxybutyryl-CoA dehydratase [Clostridium acetobutylicum], encoded by crt (CA_C2712); inhibited by crotonyl-CoA
   enzyme: (S)-3-hydroxybutanoyl-CoA dehydrogenase [Pseudomonas putida], encoded by ech
10. crotonyl-CoA + 2 NADH + 2 oxidized ferredoxin [iron-sulfur] cluster => butanoyl-CoA + 2 NAD+ + 2 reduced ferredoxin [iron-sulfur] cluster (EC 1.3.1.109; RXN-16834)
   enzyme: butanoyl-CoA dehydrogenase (NAD+, ferredoxin), gene not recorded
11. butanoyl-CoA + phosphate <=> butanoyl phosphate + coenzyme A (EC 2.3.1.19; PHOSPHATE-BUTYRYLTRANSFERASE-RXN)
   enzyme: phosphotransbutyrylase [Clostridium acetobutylicum], encoded by ptb (CA_C3076); inhibited by NADPH, butanoyl phosphate (competitive), butanoyl-CoA (competitive), phosphate (noncompetitive), butanoyl phosphate (noncompetitive), NADP+, ATP, AMP, ADP
   follows step 13
12. butanoyl phosphate + ADP <=> butanoate + ATP (EC 2.7.2.14, 2.7.2.7; BUTYRATE-KINASE-RXN)
   enzyme: butyrate kinase [Clostridium acetobutylicum], encoded by buk1 (CA_C3075); inhibited by iodoacetamide
13. butanoate + acetoacetyl-CoA <=> butanoyl-CoA + acetoacetate (EC 2.8.3.9; 2.8.3.9-RXN)
   enzyme: butyryl-CoA:acetoacetate CoA-transferase, gene not recorded
   enzyme: butyrate-acetoacetate CoA-transferase [Clostridium acetobutylicum], encoded by ctfA (CA_P0163) + ctfB (CA_P0164); inhibited by acetoacetate, acetone, acetyl-CoA, pyruvate, butan-2-one, propan-1-ol, coenzyme A, butanoyl-CoA, butan-1-ol
   follows step 1
14. acetoacetate + H+ => acetone + CO2 (EC 4.1.1.4; ACETOACETATE-DECARBOXYLASE-RXN)
   enzyme: acetoacetate decarboxylase, gene not recorded
   enzyme: acetoacetate decarboxylase [Clostridium acetobutylicum], encoded by adc (CA_P0165); inhibited by dodecyl sulfate, 2-oxopropane sulfonate (competitive), hydrogen cyanide, borohydride, acetonylphosphonate (competitive), p-chloromercuriphenylsulfonate, benzoylacetone, acetylacetone, acetylpyruvate (competitive), 5-nitrosalicylaldehyde, 2,4-dinitrophenyl propionate
   follows step 7
15. butanoyl-CoA + NAD(P)H + H+ <=> 1-butanal + coenzyme A + NAD(P)+ (EC 1.2.1.57; BUTANAL-DEHYDROGENASE-RXN)
   enzyme: butanal dehydrogenase [Clostridium acetobutylicum], encoded by adhE2 (Q9ANR5), adhE (CA_P0162)
   follows step 10, 13
16. 1-butanal + NADH + H+ <=> butan-1-ol + NAD+ (EC 1.1.1.-; RXN-161)
   enzyme: butanol dehydrogenase [Clostridium acetobutylicum], encoded by adhE (CA_P0162), adhE2 (Q9ANR5)
   enzyme: butanol dehydrogenase [Clostridium acetobutylicum], encoded by bdhB (CA_C3298); cofactors: Zn2+
   enzyme: butanol dehydrogenase [Clostridium acetobutylicum], encoded by bdhA (CA_C3299); cofactors: Zn2+; inhibited by 4,7-phenanthroline, butan-1-ol (noncompetitive), (S)-NADHX (competitive), o-phenanthroline, butanoyl-CoA (competitive), coenzyme A (competitive), acetyl-CoA (competitive), ATP (competitive)
   enzyme: butyraldehyde reductase [Saccharomyces cerevisiae], encoded by YLL056C; inhibited by Zn2+, Cu2+, Ni2+
17. H+ + 1-butanal + NADPH <=> butan-1-ol + NADP+ (EC 1.1.1.2; ENZRXN-201-RXN)
   enzyme: butanal reductase [Arabidopsis thaliana], encoded by AKR4C9 (At2g37770), ChlADR (At1g54870); located in chloroplast
   enzyme: butanal reductase [Arabidopsis thaliana], encoded by SDR2b (At2g24190)
   enzyme: butanol dehydrogenase [Clostridium saccharobutylicum], encoded by adh1 (P13604)
   enzyme: butanal reducatase [Arabidopsis thaliana], encoded by ChlADR (At3g04000)
   follows step 15

Genes (71): mdpX, Msed_0399, hbd, PS417_10515, ACAT1, mvaE, thlA1, phbA, bktB, Msed_0656, atoB, phaA, ACAT2, thl, Mpe_A3367, ERG10, AACT2, AACT1, adhE, fadH, ADH5, ADH1, ADH1B, ADH3, furX, adhP, adh, ADH2, eutG, todI, eutE, mhpF, dmpF, cmtH, pta, eutD, PAT2, pduL, eutP, ackA, purT, ACK1, eutQ, ack, atoA, atoD, ctfA, ctfB, ST2300, porA, porB, porC, porD, pfoA, porG, porE, PFR1, crt1, crt, ech, ptb, buk1, adc, adhE2, bdhB, bdhA, YLL056C, AKR4C9, SDR2b, ChlADR, adh1
